Sick sinus syndrome
KEGG disease H00729
Also called: Sinus node dysfunction
Category: Cardiovascular disease

Sick sinus syndrome (SSS) comprises a variety of conditions involving sinus node dysfunction and commonly affects elderly persons. Patients may experience syncope, pre-syncope, palpitations, or dizziness. SSS has multiple manifestations on electrocardiogram, including sinus bradycardia, sinus arrest, sinoatrial block, and alternating patterns of bradycardia and tachycardia. Autosomal recessive type (SSS1) can be caused by compound heterozygous mutation in the SCN5A gene, and autosomal dominant type (SSS2) can be caused by heterozygous mutation in the HCN4. SCN5A encodes an alpha-subunit of the cardiac sodium channel carrying the current to form a rapid upstroke of action potential, whereas HCN4 codes for an alpha-subunit of hyperpolarization-activated cation channel.

[Genes]
* (SSS1) SCN5A (sodium voltage-gated channel alpha subunit 5)
* (SSS2) HCN4 (hyperpolarization activated cyclic nucleotide gated potassium channel 4)
* (SSS3) MYH6 (myosin heavy chain 6)
* (SSS4) GNB2 (G protein subunit beta 2)

[Pathways]
* Cytoskeleton in muscle cells (hsa04820)
* Adrenergic signaling in cardiomyocytes (hsa04261)

[Networks]
* Cytoskeleton in muscle cells (nt06539)

[Classification]
* Human diseases in ICD-11 classification > 11 Diseases of the circulatory system > Cardiac arrhythmia > Supraventricular rhythm disturbance > BC80  Supraventricular bradyarrhythmia
* Pathway-based classification of diseases > Cellular process > nt06539  Cytoskeleton in muscle cells

[Cross-references]
* ICD-11: BC80.20
* MeSH: D012804 C563907 C563513
* OMIM: 608567 163800 614090 619464

[References]
* Adan V and Crown LA. Diagnosis and treatment of sick sinus syndrome. Am Fam Physician 67:1725-32 (2003)
* Benson DW et al. Congenital sick sinus syndrome caused by recessive mutations in the cardiac sodium channel gene (SCN5A). J Clin Invest 112:1019-28 (2003) PMID:14523039 [SCN5A]
* Ueda K et al. Functional characterization of a trafficking-defective HCN4 mutation, D553N, associated with cardiac arrhythmia. J Biol Chem 279:27194-8 (2004) PMID:15123648 [HCN4]
* Holm H et al. A rare variant in MYH6 is associated with high risk of sick sinus syndrome. Nat Genet 43:316-20 (2011) PMID:21378987 [MYH6]
* Stallmeyer B et al. A Mutation in the G-Protein Gene GNB2 Causes Familial Sinus Node and Atrioventricular Conduction Dysfunction. Circ Res 120:e33-e44 (2017) PMID:28219978 [GNB2]
